# GSGol
KEGG glycan G07702
Also called: (Glc)3 (LAraf)1 (Xyl)1

## Properties
- Mass: 768.7
- Composition: (Glc)3 (LAraf)1 (Xyl)1

## Cross-references
- CCSD
- GlyTouCan: G51940CL
- JCGGDB: JCGG-STR013400
